Ndufs4 PMID:26712463
GO-CAM causal activity model. Organism: Mus musculus.
Gene products: Ndufs4

Activities:
1. NADH dehydrogenase (ubiquinone) activity, enabled by Ndufs4 [PMID 26712463]
   is causally upstream of or within regulation of mitochondrial membrane potential [PMID 26712463]